CORVET complex
Organism: Saccharomyces cerevisiae S288C
Source: CYC2008 curated catalogue

Subunits:
PEP3
PEP5
VPS16
VPS3
VPS33
VPS8

Method: Affinity Capture-Western,Affinity Capture-MS
References: PMID 17488625